Reaction: 4-amino-4-deoxychorismate (MNXM1458) + L-glutamate (MNXM741173) = chorismate (MNXM337) + L-glutamine (MNXM37)
Mass and charge balanced.
Compounds:
- 4-amino-4-deoxychorismate (MNXM1458; chebi:58406), C10H10NO5, charge -1, SMILES C=C(O[C@@H]1C=C(C(=O)[O-])C=C[C@H]1[NH3+])C(=O)[O-]
- L-glutamate (MNXM741173; chebi:29985), C5H8NO4, charge -1, SMILES [NH3+][C@@H](CCC(=O)[O-])C(=O)[O-]
- chorismate (MNXM337; chebi:29748), C10H8O6, charge -2, SMILES C=C(O[C@@H]1C=C(C(=O)[O-])C=C[C@H]1O)C(=O)[O-]
- L-glutamine (MNXM37; chebi:58359), C5H10N2O3, charge 0, SMILES NC(=O)CC[C@H]([NH3+])C(=O)[O-]

The same reaction in each source database:
- BiGG: 4-amino-4-deoxychorismate + L-Glutamate = Chorismate + L-Glutamine
- KEGG: Chorismate + L-Glutamine <=> 4-Amino-4-deoxychorismate + L-Glutamate
- MetaCyc: chorismate + L-glutamine => 4-amino-4-deoxychorismate + L-glutamate
- Rhea: chorismate + L-glutamine = 4-amino-4-deoxychorismate + L-glutamate
- SABIO-RK: L-Glutamine + Chorismate = L-Glutamate + 4-Amino-4-deoxychorismate
- ModelSEED: L-Glutamine + Chorismate = L-Glutamate + ADC
- ModelSEED: Chorismate + Glutamine = L-Glutamate + ADC
- VMH: chorismate + L-glutamine => L-glutamate + 4-amino-4-deoxychorismate

Names: 4-amino-4-deoxychorismate synthase; chorismate:L-glutamine aminotransferase; ADC synthase; PabB; R01716; aminodeoxychorismate synthase; chorismate:L-glutamine amido-ligase (incorrect); PABASYN-RXN.d; PABASYN-RXN.m; Aminodeoxychorismate Synthase; JM_Cre_329
EC numbers: 2.6.1.85 (aminodeoxychorismate synthase); 6.3.5.8 (Transferred entry: 2.6.1.85)
Source identifiers: BiGG ADCS, KEGG R01716, MetaCyc PABASYN-RXN, Rhea 11672, SABIO-RK 1828, ModelSEED rxn01257, ModelSEED rxn20498, ModelSEED rxn20499, ModelSEED rxn33973, VMH ADCS
MetaNetX MNXR95440
